Correction: Ye et al. The Mechanisms of lncRNA-Mediated Multidrug Resistance and the Clinical Application Prospects of lncRNAs in Breast Cancer. Cancers 2022, 14, 2101
Correction: Ye et al. The Mechanisms of lncRNA-Mediated Multidrug Resistance and the Clinical Application Prospects of lncRNAs in Breast Cancer. Cancers 2022, 14, 2101. Pingting Ye, et al. Cancers (Basel). 2025 Jul;17(13). PMC12249179, F8

Brief sketch map of our conclusions in this review: (a) A certain lncRNA regulates chemoresistance in a subtype of BC cell via various signaling pathways; (b) a certain lncRNA induces different subtypes of BC cells to resist chemotherapeutic agents via the same signaling pathway; (c) a certain subtype of BC cell is regulated by various lncRNAs via the same signaling pathway; (d) the lncRNAs UCA1, ROR, and GAS5 are used as examples to provide a further detailed explanation

Text mining of the figure suggests these Homo sapiens genes: UCA1, GAS5, MIR613
